Cofactor and Prosthetic Group Metabolism in Escherichia coli W
Subsystem of iEC1364_W, a genome-scale metabolic model of Escherichia coli W. It holds 1 reaction and 4 genes.
The model file names no subsystems; reactions are grouped by the subsystem or pathway that their identifiers have in BiGG, VMH, KEGG or MetaCyc, so a group may be only a fragment of its pathway.

reaction | equation | compartment | EC | gene rule | PMID
THIORDXi: Hydrogen peroxide reductase (thioredoxin) | Hydrogen peroxide + Reduced thioredoxin → 2 H2O + Oxidized thioredoxin | cytosol | 1.11.1.15, 1.11.1.16 | (bcp and trxA) or (bcp and trxC) or btuE | -

Genes: bcp, trxA, trxC, btuE